Fexofenadine
KEGG compound C06999
Also called: 4-(1-Hydroxy-4-(4-(hydroxydiphenylmethyl)-1-piperidinyl)butyl)-alpha,alpha-dimethylbenzeneacetic acid

[Properties]
- Formula: C32H39NO4
- Exact mass: 501.2879
- Mol weight: 501.65

[Pathways]
- Bile secretion (map04976)

[Comment]
- Same as: D07958

[Cross-references]
- CAS: 83799-24-0
- PubChem: 9212
- ChEBI: 5050
- J-GLOBAL: J413.164I
